Srr (MGI:MGI:1351636)
GO-CAM causal activity model. Organism: Mus musculus.

Annotated activities:
- Srr has ATP binding [direct assay: PMID 17293453]
- Srr has calcium ion binding [direct assay: PMID 12021263]
- Srr has glycine binding [direct assay: PMID 15710237]
- Srr has identical protein binding; input Srr [physical interaction: PMID 12021263]
- Srr acts causally upstream of or within D-serine biosynthetic process [direct assay: PMID 11054547, PMID 15536068]
- Srr acts causally upstream of or within L-serine metabolic process [direct assay: PMID 10557334]
- Srr has protein binding; input Srr [physical interaction: PMID 12021263]
- Srr has pyridoxal phosphate binding [mutant phenotype: PMID 10557334]
- Srr has serine racemase activity [sequence orthology: PMID 11054547]
- Srr has threonine racemase activity [direct assay: PMID 15536068]